EC 1.13.11.1: catechol 1,2-dioxygenase (BRENDA) (part 6 of 7)

Temperature optimum:
- 23-27 °C (mutant L69G/A72G); Acinetobacter radioresistens [Caglio 2013]
- 24 °C (assay at); Pseudomonas putida [Cao 2008]
- 25 °C; Candida albicans, Pseudomonas fluorescens, Rhodococcus ruber [Tsai 2007, Saxena 2005, Wang 2017]
- 25 °C (assay at); Priestia megaterium [Bouknight 1975]
- 25 °C (assay at, in aqueous medium); Pseudomonas putida [Sanakis 2003]
- 25 °C (free enzyme); Mycolicibacterium fortuitum [Silva 2013]
- 27 °C (mutant L69A); Acinetobacter radioresistens [Caglio 2013]
- 30 °C; Corynebacterium glutamicum, Candida tropicalis, Burkholderia cepacia [Shen 2004, Long 2016, Ngoc Thi 2020]
- 30 °C (assay at); Stenotrophomonas maltophilia [Guzik 2013b]
- 30 °C (free protein); Acinetobacter radioresistens [Di Nardo 2009]
- 30 °C (in vivo assay at); Cupriavidus necator [Pieper 1993]
- 30 °C (wild-type enzyme and mutants Aa72G and A72P); Acinetobacter radioresistens [Caglio 2013]
- 30-45 °C (IsoA); Acinetobacter radioresistens [Briganti 2000]
- 35 °C; Pseudomonas putida, Cupriavidus campinensis [Guzik 2011, Han 2020]
- 35 °C (assay at, in n-hexane); Pseudomonas putida [Sanakis 2003]
- 35-37 °C; Acinetobacter calcoaceticus [Patel 1976]
- 35-40 °C; Stutzerimonas stutzeri [Rodriguez-Salazar 2020]
- 37 °C; Acinetobacter sp. Y64 [Lin 2015]
- 37 °C (mutant A72S); Acinetobacter radioresistens [Caglio 2013]
- 37-47 °C; Acinetobacter radioresistens [Briganti 1997]
- 40 °C; Pseudomonas aeruginosa, Stenotrophomonas maltophilia [Wang 2006, Guzik 2013a]
- 40 °C (IsoB); Acinetobacter radioresistens [Briganti 2000]
- 40-70 °C; Sphingobium xenophagum [Gou 2009]
- 45 °C; Rhodococcus opacus [Subbotina 2016]
- 45 °C (immobilized enzyme); Mycolicibacterium fortuitum [Silva 2013]
- 50 °C (immobilized protein); Acinetobacter radioresistens [Di Nardo 2009]
- 60 °C; Geobacillus sp. [Giedraityte 2009]

Temperature range:
- 10-60 °C (at 60°C still 70% residual activity of the immobilized enzyme form); Acinetobacter radioresistens [Di Nardo 2009]
- 15-40 °C (15°C: about 40% of maximal activity, 40°C: about 40% of maximal activity); Burkholderia cepacia [Ngoc Thi 2020]
- 15-45 °C (more than 50% activity between 15 and 45°C); Rhodococcus ruber [Wang 2017]
- 20-45 °C (20°C: about 40% of maximal activity, 45°C: about 25% of maximal activity); Stutzerimonas stutzeri [Rodriguez-Salazar 2020]
- 20-50 °C (20°C: about 30% of maximal activity, 50°C: about 20% of maximal activity); Pseudomonas aeruginosa [Wang 2006]
- 25-50 °C (25°C: more than 90% of maximal activity, 45°C: more than 90% of maximal activity, 50°C: 72.8% of maximal activity, 55°C: 37.5% of maximal activity); Cupriavidus campinensis [Han 2020]
- 25-70 °C (immobilized enzyme); Mycolicibacterium fortuitum [Silva 2013]
- 30-40 °C (complete loss of enzyme activity of the free form at 60°C); Acinetobacter radioresistens [Di Nardo 2009]
- 30-90 °C (only 3% enzyme activity lost at 50-70°C, at 80°C 22% lose of 22% of enzyme activity, below 50°C and 70°C rapidly decreased enzyme activity); Geobacillus sp. [Giedraityte 2009]
- 32.7-51.8 °C (differences between wild-type and mutant enzymes); Acinetobacter radioresistens [Caglio 2009]
- 4-50 °C (activity range, profile overview); Stenotrophomonas maltophilia [Guzik 2013a]
- 5-40 °C (free enzyme, 16% of maximal activit at 5°C, maximum activity at 25°C, inactivation at 45°C); Mycolicibacterium fortuitum [Silva 2013]
- 6-60 °C (activity range, profile overview); Pseudomonas putida [Guzik 2011]

pI:
- isoelectric point is lower than 4.0, chromatofocusing; Pseudomonas aeruginosa [Wang 2006]
- 4.7 (calculated from amino acid sequence); Rhodococcus ruber [Wang 2017]
- 5.2 (isoelectric focusing); Corynebacterium glutamicum [Shen 2004]
- 5.39 (calculated from sequence); Cupriavidus campinensis [Han 2020]

pH stability:
- 10 (4°C, 24 h, complete loss of activity); Pseudomonas aeruginosa [Wang 2006]
- 5-10.5 (5°C, 24 hours); Frateuria sp. [Aoki 1984b]
- 6 (4°C, 24 h, about 60% loss of activity); Pseudomonas aeruginosa [Wang 2006]
- 6 (complete loss of activity after 6 days); Acinetobacter calcoaceticus [Patel 1976]
- 6-9 (stable); Cupriavidus campinensis [Han 2020]
- 7-10.5; Rhodococcus erythropolis [Aoki 1984a]
- 7-9 (30 min, maintaining more than 85% activity); Candida albicans [Tsai 2007]
- 7-9 (4°C, 24 h, stable); Pseudomonas aeruginosa [Wang 2006]
- 7-9 (recombinant enzyme is unstable below pH 5.0 and stable from pH 7.0 to 9.0); Candida tropicalis [Long 2016]
- 7.4-10 (CD-III-1); Arthrobacter sp. [Murakami 1998]
- 7.5-11.6 (enzyme maintains more than 90% of its activity); Rhodococcus sp. [Matsumura 2004]
- 7.5-9; Ralstonia sp. [Wang 2001]
- 7.5-9 (isoenzymes 1,2 and 3); Pseudomonas putida [Nakai 1980]
- 7.9-9 (CD-I); Arthrobacter sp. [Murakami 1998]
- 8-10 (CD-III-2); Arthrobacter sp. [Murakami 1998]
- 8-8.6 (CD-II); Arthrobacter sp. [Murakami 1998]
- 8-9; Pseudomonas putida [Nakai 1988]

Thermal stability:
- 35 °C (for 10 min, stable activity of CD I, activity of CD II decrease to 89%); Frateuria sp. [Aoki 1984b]
- 37-55 °C (the enzyme is stable at the optimal temperature at 37°C for 5 h and loses 10% of its activity after 2 h. As the temperature increases, the enzyme activity declines (37% of activity remains at 45°C under the assay conditions, while the enzyme loses approximately 90% activity in 1 h at 50 and 55°C, respectively)); Acinetobacter sp. Y64 [Lin 2015]
- 4 °C (2 month: 100% enzyme activity left); Geobacillus sp. [Giedraityte 2009]
- 40 °C (1 h, stable up to); Pseudomonas aeruginosa [Wang 2006]
- 40 °C (10 min, stable); Cupriavidus campinensis [Han 2020]
- 40 °C (90 min, 60% residual activity for the immobilized protein versus 20% residual activity for the free enzyme); Acinetobacter radioresistens [Di Nardo 2009]
- 40 °C (for 10 min); Rhodococcus erythropolis [Aoki 1984a]
- 40 °C (half-life is 3 h); Stenotrophomonas maltophilia [Guzik 2013a]
- 40 °C (pH 8.3, 30 min, stable below); Candida albicans [Tsai 2007]
- 40-45 °C (1 h, no loss of activity); Stutzerimonas stutzeri [Rodriguez-Salazar 2020]
- 43 °C (30 min, 18% loss of activity); Acinetobacter calcoaceticus [Patel 1976]
- 45 °C (10 min, activity dropps to 37.12% of the maximum); Cupriavidus campinensis [Han 2020]
- 45 °C (enzyme maintains more than 80% of its activity); Rhodococcus sp. [Matsumura 2004]
- 50 °C (1 h, 90% loss of activity); Pseudomonas aeruginosa [Wang 2006]
- 50 °C (30 min, 50% loss of activity. 80% loss of activity after 1 h); Stutzerimonas stutzeri [Rodriguez-Salazar 2020]
- 50 °C (pH 8.3, 30 min, about 35% of maximal activity); Candida albicans [Tsai 2007]
- 55 °C (half-life of the enzyme from benzoate-grown cells is 27 min, half-life of the enzyme from p-toluate-grown cells is 14 min); Rhodococcus rhodochrous [Cha 2006]
- 60 °C (10 min, 90% loss of activity. Complete inactivation after 30 min); Stutzerimonas stutzeri [Rodriguez-Salazar 2020]
- 60 °C (15 min, 75% residual activity for the immobilized protein versus total inactivation of the free enzyme); Acinetobacter radioresistens [Di Nardo 2009]
- 60 °C (half-life: 40 min); Geobacillus sp. [Giedraityte 2009]
- 60 °C (pH 8.3, 30 min, about 85% of maximal activity); Candida albicans [Tsai 2007]

Stability:
- highly unstable; Aspergillus niger [Ninnekar 1981]

Storage:
- -10°C, pH 9.0, 5-10% loss of activity after several months; Pseudomonas fluorescens [Hayaishi 1963, Hayaishi 1957]
- 25°C, 11 days, complete inactivation for the immobilized protein; Acinetobacter radioresistens [Di Nardo 2009]
- 25°C, 4 days, residual activity 50% for the immobilized protein and 10% for the free form; Acinetobacter radioresistens [Di Nardo 2009]
- 25°C, 5 days, complete inactivation for the free enzyme; Acinetobacter radioresistens [Di Nardo 2009]
- 4°C, 10 days, 50% residual acitivity for the immobilized protein and only 10% residual activity of the free form protein; Acinetobacter radioresistens [Di Nardo 2009]
- 4°C, 100% activity after 1 month; Acinetobacter radioresistens [Briganti 1997]
- 4°C, 6 weeks, 39% loss of activity; Stutzerimonas stutzeri [Rodriguez-Salazar 2020]
- 4°C, EDTA buffer, pH 7.3; Acinetobacter calcoaceticus [Ngai 1990]
- 4°C, pH 7.6, 50 mM Tris/HCl, stable for two weeks; Corynebacterium glutamicum [Shen 2004]
- 4°C, pH 8.5, stable over a period of several months; Pseudomonas putida [Nakai 1988]
- 6°C, buffer containing 0.1 M NaCl, 50 days without decrease of activity; Frateuria sp. [Aoki 1984b]
- pyrocatechase I: 4°C, Tris-HCl buffer, pH 8.0, supplemented with 2-mercaptoethanol, stable over a period of 3 months; Pseudomonas sp. [Dorn 1978]
- pyrocatechase II: at room temperature, Tris-HCl buffer, pH 8.0, supplemented with 2-mercaptoethanol, 10% loss of activity after 3 weeks, at -16°C for 24 hours 95% loss of activity; Pseudomonas sp. [Dorn 1978]

Organic solvents:
- hexane (isozyme 1 is able to function in a non-aqueous environment catalyzing the oxidation of catechol in n-hexane, lyophilized isozyme in n-hexane, overview); Pseudomonas putida [Sanakis 2003]

Crystal structure:
- alpha alpha isoenzyme: orthorhombic space group C222 1, unit cell dimensions a = 62.7 A, b = 71.5 A, c = 187.1 A; Pseudomonas putida [Earhart 1994]
- hanging drop method, 2.65 A resolution; Pseudomonas putida [Earhart 2005]
- hanging drop vapor diffusion method, using 2 M ammonium sulfate, 0.1 M Tris-HCl, pH 8.5, at 4°C; Acinetobacter radioresistens [Micalella 2011]
- sitting drop vapor diffusion method, using 30% (w/v) PEG400, 0.1 M MES pH 6.5, 0.1 M magnesium chloride; Rhodococcus opacus [Matera 2010]
- sitting-drop vapour-diffusion technique, X-ray characterization, space group C2, unit-cell dimensions: a = 111.9 a, b = 78.1 A, c = 134.6 A, beta = 100°; Rhodococcus rhodochrous [Strachan 1998]
- sitting-drop vapour-difusion method, 1.9 A resolution; Rhodococcus opacus [Ferraroni 2006]

Cloning:
- a Plesiomonas-derived chlorocatechol 1,2-dioxygenase gene is introduced into Arabidopsis thaliana. Chlorocatechol 1,2-dioxygenase plays ia key role in phytoremoval and degradation of catechol by transgenic Arabidopsis; Plesiomonas sp. [Liao 2006]
- cat1 and cat2, expression in Escherichia coli; Burkholderia sp. [Suzuki 2002]
- DNA and amino acid sequence determination and analysis, the gene encoding the enzyme is located on the chromosomal DNA, phylogenetic tree; Stenotrophomonas maltophilia [Guzik 2013a]
- expressed in Escherichia coli; Acinetobacter calcoaceticus, Candida tropicalis, Stutzerimonas stutzeri, Cupriavidus campinensis [Neidle 1986, Long 2016, Rodriguez-Salazar 2020, Han 2020]
- expressed in Escherichia coli BL21(DE3) cells; Acinetobacter radioresistens, Rhodococcus ruber, Acinetobacter sp. Y64 [Micalella 2011, Wang 2017, Lin 2015]
- expressed in Escherichia coli M15 cells; Burkholderia cepacia [Ngoc Thi 2020]
- expression in Escherichia coli; Paracoccus sp. MKU1-A [Aravind 2021]
- expression in Escherichia coli BL21; Acinetobacter radioresistens [Caglio 2009]
- expression in Escherichia coli BL21 (DE3); Sphingobium scionense [Muthu 2018]
- expression in Escherichia coli JM109; Corynebacterium glutamicum [Shen 2004]
- expression of wild-type and mutant enzymes in Escherichia coli; Acinetobacter radioresistens [Caglio 2013]
- gene catA, DNA and amino acid sequence determination and analysis; Acinetobacter sp. [Pandeeti 2011]
- gene catA, DNA and amino acid sequence determination and analysis, genetic organization, phylogenetic tree, identification of the cat gene cluster of strain MT1; Pseudomonas reinekei [Camara 2007]
- gene catA, DNA and amino acid sequence determination and analysis, phylogenetic tree; Pseudomonas putida [Guzik 2011]
- gene salD, DNA and amino acid sequence determination and analysis, genetic organization, phylogenetic tree; Pseudomonas reinekei [Camara 2007]

Purification:
- about 18fold after ammonium sulfate precipitation, DEAE-celullose, Sephadex G-150 and hydroxylapatite chromatographie; Geobacillus sp. [Giedraityte 2009]
- ammonium sulfate precipitation and Hitrap QFF column chromatography; Acinetobacter sp. Y64 [Lin 2015]
- CD I and CD II respectively; Frateuria sp. [Aoki 1984b]
- cells are disrupted and centrifugates, protein supernatant is separated by 2D gel electrophoresis; Pseudomonas putida [Cao 2008]
- DEAE-Toyopearl column chromatography, phenyl Sepharose CL-4B column chromatography, and Resource Q column chromatography; Rhodococcus opacus [Subbotina 2016]
- four different isoenzymes: CD-I, DC-II, CD-III-1, CD-III-2; Arthrobacter sp. [Murakami 1998]
- from aniline-grown cells and from L-malate-grown cells; Rhodococcus sp. [Matsumura 2004]
- isoenzymes A and B; Acinetobacter radioresistens [Briganti 2000]
- native enzyme partially by anion exchange chromatography; Pseudomonas aeruginosa [Blasco 2008]
- native enzyme to homogeneity from cell supernatant by ammonium sulfate fractionation, anion exchange and hydrophobic interaction chromatography, folloed by gel filtration; Acinetobacter sp. [Pandeeti 2011]
- native isozymes 1-3 by ammonium sulfate fractionation, and affinity and anion exchange chromatography; Pseudomonas putida [Sanakis 2003]
- Ni-NTA resin column chromatography; Rhodococcus ruber [Wang 2017]
- partial purification with HiTrap Q Sepharose column chromatography; Sphingobium xenophagum [Gou 2009]
- partially, two active fractions; Candida tropicalis [Krug 1986]
- pyrocatechase I and II respectively; Pseudomonas sp. [Dorn 1978]
- Q-Sepharose column chromatography, gel filtration; Acinetobacter radioresistens [Micalella 2011]
- Q-Sepharose column chromatography, phenyl-Sepharose column chromatography, and Superdex 200 gel filtration; Rhodococcus opacus [Matera 2010]

Application:
- biotechnology (product is precursor of the industrially important compound adipic acid); Acinetobacter radioresistens [Di Nardo 2009]
- degradation (because of broad spectrum of dioxygenases types that Stenotrophomonas maltophilia KB2 can exhibit, this strain appears to be very powerful and useful tool in the biotreatment of wastewaters and in soil decontamination); Stenotrophomonas maltophilia [Guzik 2009]
- environmental protection (in gasoline contaminated environments, aromatic hydrocarbon degrading Rhodococcus populations can be identified based upon the detection and sequence analysis of catechol 1,2-dioxygenase gene. Rhodococcus species are important members of the bacterial community involved in the degradation of aromatic contaminants and their specific detection can help assess functions and activities in the contaminated environments); Rhodococcus sp. [Tancsics 2008]
- synthesis (production of cis,cis-muconic acid, which is a raw material for new resins, pharmaceuticals and agrochemicals); Arthrobacter sp. [Yoshikawa 1993]
- synthesis (the enzyme is involved in synthesis of cis,cis-muconic acid in a greener and cleaner way. The recombinant Escherichia coli expressing high activity catechol 1,2-dioxygenase from Paracoccus sp. MKU1 holds promise as a potential candidate for yielding high concentrations of cis,cis-muconic acid at faster rates in low cost settings. Industrial importance of cis,cis-muconic acid as a precursor for the synthesis of several biopolymers); Paracoccus sp. MKU1-A [Aravind 2021]

Names used:
- (chloro-)catechol 1,2-dioxygenase; Pseudomonas aeruginosa [Blasco 2008]
- 1,2 CTD; Acinetobacter radioresistens [Micalella 2011]
- 1,2-CTD; Candida albicans, Rhodococcus opacus, Acinetobacter radioresistens [Tsai 2007, Matera 2010, Caglio 2013]
- 3-chlorocatechol 1,2-dioxygenase; Rhodococcus opacus [Ferraroni 2006]
- BC-C23O; Alicycliphilus sp. BC [Weelink 2008]
- C1,2-DO; Rhodococcus opacus [Subbotina 2016]
- C1,2O; Geobacillus sp., Acinetobacter sp. Y64 [Giedraityte 2009, Lin 2015]
- C12; Citrobacter sp. [Li 2012]
- C12D; Pseudomonas putida [Cao 2008]
- C12DO; Stutzerimonas stutzeri [Rodriguez-Salazar 2020]
- C12O; Pseudomonas reinekei, Pseudomonas aeruginosa, Sphingobium xenophagum, Gordonia alkanivorans, Gordonia amicalis, Gordonia bronchialis, Gordonia desulfuricans, Gordonia hydrophobica, Gordonia namibiensis, Gordonia rhizosphera, Gordonia rubripertincta, Gordonia sputi, Gordonia terrae, Gordonia westfalica, Rhodococcus erythropolis, Williamsia muralis, Mycolicibacterium fortuitum, Acinetobacter sp., Rhodococcus ruber, Paracoccus sp. MKU1-A [Camara 2007, Blasco 2008, Gou 2009, Shen 2009, Silva 2013, Pandeeti 2011, Wang 2017, Aravind 2021]
- cat12; Pseudomonas mendocina [Ghosh 2017]
- CatA; Rhodococcus ruber, Acinetobacter sp. Y64, Sphingobium scionense, Stutzerimonas stutzeri, Cupriavidus campinensis [Wang 2017, Lin 2015, Muthu 2018, Rodriguez-Salazar 2020, Han 2020]
- catechol 1,2 dioxygenase; Acinetobacter radioresistens, Pseudomonas mendocina [Micalella 2011, Ghosh 2017]
- catechol 1,2-dioxygenase; Pseudomonas putida, Geobacillus sp., Acinetobacter radioresistens, Acinetobacter baylyi ADP1, Sphingobium xenophagum, Gordonia alkanivorans, Gordonia amicalis, Gordonia bronchialis, Gordonia desulfuricans, Gordonia hydrophobica, Gordonia namibiensis, Gordonia rhizosphera, Gordonia rubripertincta, Gordonia sputi, Gordonia terrae, Gordonia westfalica, Rhodococcus erythropolis, Williamsia muralis, Sphingobium sp., Sphingobium sp. YBL3, Stenotrophomonas maltophilia, Sphingobium scionense, Cupriavidus campinensis [Cao 2008, Giedraityte 2009, Caglio 2009, Di Nardo 2009, Gou 2009, Shen 2009, Sun 2009, Guzik 2009, Muthu 2018, Han 2020]
- catechol 1,2-dioxygenase type I; Cupriavidus necator [Pieper 1993]
- catechol 1,2-dioxygenase type II; Cupriavidus necator [Pieper 1993]
- catechol oxygenase; Priestia megaterium [Bouknight 1975]
- catechol:oxygen 1,2-oxidoreductase; Rhodococcus opacus [Subbotina 2016]
- chlorocatechol 1,2-dioxygenase; Sphingobium scionense [Muthu 2018]
- clCA; Sphingobium scionense [Muthu 2018]
- extradiol dioxygenase MhpB; Escherichia coli [Brivio 2009]
- IsoB; Acinetobacter radioresistens [Micalella 2011]
- putative catechol 2,3-dioxygenase (involved in benzene metabolism); Alicycliphilus sp. BC [Weelink 2008]
- pyrocatechase; Pseudomonas putida [Sanakis 2003]
- TfdC; Plesiomonas sp. [Liao 2006]

References:
[Hayaishi 1963] Hayaishi, O. Direct oxygenation by O2. Oxygenases (1963), The Enzymes, 2nd Ed (Boyer, P. D. , Lardy, H. , Myrbäck, K. , eds. ), 8, 353-371.
[Hayaishi 1957] Hayaishi, O.; Katagiri, M.; Rothberg, S. Studies on oxygenases: pyrocatechase (1957), J. Biol. Chem., 229, 905-920.
[Ninnekar 1981] Ninnekar, H.Z.; Vaidyanathan, C.S. Catechol 1,2-dioxygenase from Aspergillus niger (1981), J. Indian Inst. Sci., 63C, 131-136.
[Patel 1976] Patel, R.N.; Hou, C.T.; Felix, A.; Lillard, M.O. Catechol 1,2-dioxygenase from Acinetobacter calcoaceticus: purification and properties (1976), J. Bacteriol., 127, 536-544.
[Dorn 1978] Dorn, E.; Knackmuss, H.J. Chemical structure and biodegradability of halogenated aromatic compounds. Two catechol 1,2-dioxygenases from a 3-chlorobenzoate-grown pseudomonad (1978), Biochem. J., 174, 73-84.
[Aoki 1984a] Aoki, K.; Konohana, T.; Shinke, R.; Nishira, H. Purification and characterization of catechol 1,2-dioxygenase from aniline-assimilating Rhodococcus erythropolis AN-13 (1984), Agric. Biol. Chem., 48, 2087-2095.
[Aoki 1984b] Aoki, K.; Konohana, T.; Shinke, R.; Nishira, H. Two catechol 1,2-dioxygenases from aniline-assimilating bacterium, Frateuria species ANA-18 (1984), Agric. Biol. Chem., 48, 2097-2104.
[Krug 1986] Krug, M.; Straube, G. Degradation of phenolic compounds by the yeast Candida tropicalis HP 15. II. Some properties of the first two enzymes of the degradation pathway (1986), J. Basic Microbiol., 26, 271-281.
[Nakai 1988] Nakai, C.; Nakazawa, T.; Nozaki, M. Purification and properties of catechol 1,2-dioxygenase (pyrocatechase) from Pseudomonas putida mt-2 in comparison with that from Pseudomonas arvilla C-1 (1988), Arch. Biochem. Biophys., 267, 701-713.
[Nakai 1980] Nakai, C.; Horiike, K.; Kuramitsu, S.; Kagamiyama, H.; Nozaki, M. Three isoenzymes of catechol 1,2-dioxygenase (pyrocatechase) alphaalpha, alphabeta, and betabeta from Pseudomonas arvilla C-1 (1980), J. Biol. Chem., 265, 660-665.
[Ngai 1990] Ngai, K.L.; Neidle, E.L.; Ornston, L.N. Catechol and chlorocatechol 1,2-dioxygenases (1990), Methods Enzymol., 188, 122-126.
[Neidle 1986] Neidle, E.L.; Ornston, L.N. Cloning and expression of Acinetobacter calcoaceticus catechol 1,2-dioxygenase structural gene catA in Escherichia coli (1986), J. Bacteriol., 168, 815-820.
[Briganti 1997] Briganti, F.; Pessione, E.; Giunta, C.; Scozzafava, A. Purification, biochemical properties and substrate specificity of a catechol 1,2-dioxygenase from a phenol degrading Acinetobacter radioresistens (1997), FEBS Lett., 416, 61-64.
[Strachan 1998] Strachan, P.D.; Freer, A.A.; Fewson, C.A. Purification and characterization of catechol 1,2-dioxygenase from Rhodococcus rhodochrous NCIMB 13259 and cloning and sequencing of its catA gene (1998), Biochem. J., 333, 741-747.
[Murakami 1998] Murakami, S.; Wang, C.L.; Naito, A.; Shinke, R.; Aoki, K. Purification and characterization of four catechol 1,2-dioxygenase isoenzymes from the benzamide-assimilating bacterium Arthrobacter species BA-5-17 (1998), Microbiol. Res., 153, 163-171.
[Wang 2001] Wang, C.L.; Takenaka, S.; Murakami, S.; Aoki, K. Production of catechol from benzoate by the wild strain Ralstonia species Ba-0323 and characterization of its catechol 1,2-dioxygenase (2001), Biosci. Biotechnol. Biochem., 65, 1957-1964.
[Briganti 2000] Briganti, F.; Pessione, E.; Giunta, C.; Mazzoli, R.; Scozzafava, A. Purification and catalytic properties of two catechol 1,2-dioxygenase isozymes from benzoate-grown cells of Acinetobacter radioresistens (2000), J. Protein Chem., 19, 709-716.
[Earhart 1994] Earhart, C.A.; Hall, M.D.; Michaud-Soret, I.; Que, L.Jr.; Ohlendorf, D.H. Crystallization of catechol-1,2 dioxygenase from Pseudomonas arvilla C-1 (1994), J. Mol. Biol., 236, 377-378.
[Pieper 1993] Pieper, D.H.; Stadler-Fritzsche, K.; Engesser, K.H.; Knackmuss, H.J. Metabolism of 2-chloro-4-methylphenoxyacetate by Alcaligenes eutrophus JMP 134 (1993), Arch. Microbiol., 160, 169-178.
[Shen 2004] Shen, X.H.; Liu, Z.P.; Liu, S.J. Functional identification of the gene locus (ncg1231) and characterization of catechol 1,2-dioxygenase in Corynebacterium glutamicum (2004), Biotechnol. Lett., 26, 575-580.
[Yoshikawa 1993] Yoshikawa, N.; Ohta, K.; Mizuno, S.; Ohkishi, H. Production of cis,cis-muconic acid from benzoic acid (1993), BIOTECHNOL. BIOPROCESS ENG., 16, 131-147.
[Suzuki 2002] Suzuki, K.; Ichimura, A.; Ogawa, N.; Hasebe, A.; Miyashita, K. Differential expression of two catechol 1,2-dioxygenases in Burkholderia sp. strain TH2 (2002), J. Bacteriol., 184, 5714-5722.
[Matsumura 2004] Matsumura, E.; Ooi, S.; Murakami, S.; Takenaka, S.; Aoki, K. Constitutive synthesis, purification, and characterization of catechol 1,2-dioxygenase from the aniline-assimilating bacterium Rhodococcus sp. AN-22 (2004), J. Biosci. Bioeng., 98, 71-76.
[Tsai 2007] Tsai, S.C.; Li, Y.K. Purification and characterization of a catechol 1,2-dioxygenase from a phenol degrading Candida albicans TL3 (2007), Arch. Microbiol., 187, 199-206.
[Earhart 2005] Earhart, C.A.; Vetting, M.W.; Gosu, R.; Michaud-Soret, I.; Que, L.; Ohlendorf, D.H. Structure of catechol 1,2-dioxygenase from Pseudomonas arvilla (2005), Biochem. Biophys. Res. Commun., 338, 198-205.
[Saxena 2005] Saxena, P.; Thakur, I.S. Purification and characterization of catechol 1,2-dioxygenase of Pseudomonas fluorescens for degradation of 4-chlorobenzoic acid (2005), Indian J. Biotechnol., 4, 134-138.
[Cha 2006] Cha, C. Catechol 1,2-dioxygenase from Rhodococcus rhodochrous N75 capable of metabolizing alkyl-substituted catechols (2006), J. Microbiol. Biotechnol., 16, 778-785.
[Ferraroni 2006] Ferraroni, M.; Kolomytseva, M.P.; Solyanikova, I.P.; Scozzafava, A.; Golovleva, L.A.; Briganti, F. Crystal structure of 3-chlorocatechol 1,2-dioxygenase key enzyme of a new modified ortho-pathway from the Gram-positive Rhodococcus opacus 1CP grown on 2-chlorophenol (2006), J. Mol. Biol., 360, 788-799.
[Liao 2006] Liao, Y.; Zhou, X.; Yu, J.; Cao, Y.; Li, X.; Kuai, B. The key role of chlorocatechol 1,2-dioxygenase in phytoremoval and degradation of catechol by transgenic Arabidopsis (2006), Plant Physiol., 142, 620-628.
[Wang 2006] Wang, C.; You, S.; Wang, S. Purification and characterization of a novel catechol 1,2-dioxygenase from Pseudomonas aeruginosa with benzoic acid as a carbon source (2006), Proc. Biochem., 41, 1594-1601.
[Sanakis 2003] Sanakis, Y.; Mamma, D.; Christakopoulos, P.; Stamatis, H. Catechol 1,2-dioxygenase from Pseudomonas putida in organic media - an electron paramagnetic resonance study (2003), Int. J. Biol. Macromol., 33, 101-106.
[Bouknight 1975] Bouknight, R.R.; Sadoff, H.L. Tryptophan catabolism in Bacillus megaterium (1975), J. Bacteriol., 121, 70-76.
[Camara 2007] Camara, B.; Bielecki, P.; Kaminski, F.; dos Santos, V.M.; Plumeier, I.; Nikodem, P.; Pieper, D.H. A gene cluster involved in degradation of substituted salicylates via ortho cleavage in Pseudomonas sp. strain MT1 encodes enzymes specifically adapted for transformation of 4-methylcatechol and 3-methylmuconate (2007), J. Bacteriol., 189, 1664-1674.
[Tancsics 2008] Tancsics, A.; Szoboszlay, S.; Kriszt, B.; Kukolya, J.; Baka, E.; Marialigeti, K.; Revesz, S. Applicability of the functional gene catechol 1,2-dioxygenase as a biomarker in the detection of BTEX-degrading Rhodococcus species (2008), J. Appl. Microbiol., 105, 1026-1033.
[Cao 2008] Cao, B.; Geng, A.; Loh, K.C. Induction of ortho- and meta-cleavage pathways in Pseudomonas in biodegradation of high benzoate concentration: MS identification of catabolic enzymes (2008), Appl. Microbiol. Biotechnol., 81, 99-107.
[Blasco 2008] Blasco, R.; Ramos, J.L.; Wittich, R.M. Pseudomonas aeruginosa strain RW41 mineralizes 4-chlorobenzenesulfonate, the major polar by-product from DDT manufacturing (2008), Environ. Microbiol., 10, 1591-1600.
[Weelink 2008] Weelink, S.A.; Tan, N.C.; ten Broeke, H.; van den Kieboom, C.; van Doesburg, W.; Langenhoff, A.A.; Gerritse, J.; Junca, H.; Stams, A.J. Isolation and characterization of Alicycliphilus denitrificans strain BC, which grows on benzene with chlorate as the electron acceptor (2008), Appl. Environ. Microbiol., 74, 6672-6681.
[Giedraityte 2009] Giedraityte, G.; Kalediene, L. Catechol 1,2-dioxygenase from alpha-naphthol degrading thermophilic Geobacillus sp. strain: Purification and properties (2009), Cent. Eur. J. Biol., 4, 68-73.
[Caglio 2009] Caglio, R.; Valetti, F.; Caposio, P.; Gribaudo, G.; Pessione, E.; Giunta, C. Fine-tuning of catalytic properties of catechol 1,2-dioxygenase by active site tailoring (2009), ChemBioChem, 10, 1015-1024.
[Di Nardo 2009] Di Nardo, G.; Roggero, C.; Campolongo, S.; Valetti, F.; Trotta, F.; Gilardi, G. Catalytic properties of catechol 1,2-dioxygenase from Acinetobacter radioresistens S13 immobilized on nanosponges (2009), Dalton Trans., 33, 6507-6512.
[Brivio 2009] Brivio, M.; Schlosrich, J.; Ahmad, M.; Tolond, C.; Bugg, T.D. Investigation of acid-base catalysis in the extradiol and intradiol catechol dioxygenase reactions using a broad specificity mutant enzyme and model chemistry (2009), Org. Biomol. Chem., 7, 1368-1373.
[Gou 2009] Gou, M.; Qu, Y.; Zhou, J.; Li, A.; Salah Uddin, M. Characterization of catechol 1,2-dioxygenase from cell extracts of Sphingomonas xenophaga QYY (2009), Sci. China, Ser. B, Chem. Life Sci. Earth Sci., 52, 615-620.
[Shen 2009] Shen, F.T.; Lin, J.L.; Huang, C.C.; Ho, Y.N.; Arun, A.B.; Young, L.S.; Young, C.C. Molecular detection and phylogenetic analysis of the catechol 1,2-dioxygenase gene from Gordonia spp (2009), Syst. Appl. Microbiol., 32, 291-300.
[Sun 2009] Sun, J.; Huang, X.; Chen, Q.; Liang, B.; Qiu, J.; Ali, S.; Li, S. Isolation and characterization of three Sphingobium sp. strains capable of degrading isoproturon and cloning of the catechol 1,2-dioxygenase gene from these strains (2009), World J. Microbiol. Biotechnol., 25, 259-268.
[Guzik 2009] Guzik, U.; Gren, I.; Wojcieszynska, D.; Labuzek, S. Isolation and characterization of a novel strain of stenotrophomonas maltophilia possessing various dioxygenases for monocyclic hydrocarbon degradation (2009), Braz. J. Microbiol., 40, 285-291.
[Micalella 2011] Micalella, C.; Martignon, S.; Bruno, S.; Pioselli, B.; Caglio, R.; Valetti, F.; Pessione, E.; Giunta, C.; Rizzi, M. X-ray crystallography, mass spectrometry and single crystal microspectrophotometry: A multidisciplinary characterization of catechol 1,2 dioxygenase (2011), Biochim. Biophys. Acta, 1814, 817-823.
[Matera 2010] Matera, I.; Ferraroni, M.; Kolomytseva, M.; Golovleva, L.; Scozzafava, A.; Briganti, F. Catechol 1,2-dioxygenase from the Gram-positive Rhodococcus opacus 1CP: Quantitative structure/activity relationship and the crystal structures of native enzyme and catechols adducts (2010), J. Struct. Biol., 170, 548-564.
[Guzik 2013a] Guzik, U.; Hupert-Kocurek, K.; Sitnik, M.; Wojcieszynska, D. High activity catechol 1,2-dioxygenase from Stenotrophomonas maltophilia strain KB2 as a useful tool in cis,cis-muconic acid production (2013), Antonie van Leeuwenhoek, 103, 1297-1307.
[Caglio 2013] Caglio, R.; Pessione, E.; Valetti, F.; Giunta, C.; Ghibaudi, E. An EPR, thermostability and pH-dependence study of wild-type and mutant forms of catechol 1,2-dioxygenase from Acinetobacter radioresistens S13 (2013), Biometals, 26, 75-84.
[Li 2012] Li, F.; Zhu, L. Effect of surfactant-induced cell surface modifications on electron transport system and catechol 1,2-dioxygenase activities and phenanthrene biodegradation by Citrobacter sp. SA01 (2012), Biores. Technol., 123, 42-48.
[Silva 2013] Silva, A.S.; Jacques, R.J.; Andreazza, R.; Bento, F.M.; Roesch, L.F.; Camargo, F.A. Properties of catechol 1,2-dioxygenase in the cell free extract and immobilized extract of Mycobacterium fortuitum (2013), Braz. J. Microbiol., 44, 291-297.
[Pandeeti 2011] Pandeeti, E.V.; Siddavattam, D. Purification and characterization of catechol 1,2-dioxygenase from Acinetobacter sp. DS002 and cloning, sequencing of partial catA gene (2011), Indian J. Microbiol., 51, 312-318.
[Guzik 2011] Guzik, U.; Gren, I.; Hupert-Kocurek, K.; Wojcieszynska, D. Catechol 1,2-dioxygenase from the new aromatic compounds - degrading Pseudomonas putida strain N6 (2011), Int. Biodeter. Biodegrad., 65, 504-512.
[Guzik 2013b] Guzik, U.; Hupert-Kocurek, K.; Sa?ek, K.; Wojcieszynska, D. Influence of metal ions on bioremediation activity of protocatechuate 3,4-dioxygenase from Stenotrophomonas maltophilia KB2 (2013), World J. Microbiol. Biotechnol., 29, 267-273.
[Wang 2017] Wang, Z.; Sun, Y.; Shi, Y.; Song, W.; Zhang, C. Cloning, expression and characterization of a mesophilic catechol 1,2-dioxygenase from Rhodococcus ruber OA1 (2017), Biotechnology, 16, 10-18 .
[Ghosh 2017] Ghosh, S.; Qureshi, A.; Purohit, H. Enhanced expression of catechol 1,2 dioxygenase gene in biofilm forming Pseudomonas mendocina EGD-AQ5 under increasing benzoate stress (2017), Int. Biodeter. Biodegrad., 118, 57-65 .
[Subbotina 2016] Subbotina, N.; Kolomytseva, M.; Baskunov, B.; Golovlev, L. Catechol 1,2-dioxygenase induced in Rhodococcus opacus strain 1CP cultured in the presence of 3-hydroxybenzoate (2016), Microbiology (Russian Federation), 85, 638-641 .
[Long 2016] Long, Y.; Yang, S.; Xie, Z.; Cheng, L. Cloning, expression, and characterization of catechol 1,2-dioxygenase from a phenol-degrading Candida tropicalis JH8 strain (2016), Prep. Biochem. Biotechnol., 46, 673-678 .
[Lin 2015] Lin, J.; Milase, R.N. Purification and characterization of catechol 1,2-dioxygenase from Acinetobacter sp. Y64 strain and Escherichia coli transformants (2015), Protein J., 34, 421-433 .
[Muthu 2018] Muthu, M.; Ophir, Y.; Macdonald, L.J.; Vaidya, A.; Lloyd-Jones, G. Versatile catechol dioxygenases in Sphingobium scionense WP01T (2018), Antonie van Leeuwenhoek, 111, 2293-2301 .
[Aravind 2021] Aravind, M.K.; Varalakshmi, P.; John, S.A.; Ashokkumar, B. Catechol 1,2-dioxygenase from Paracoccus sp. MKU1-A greener and cleaner bio-machinery for cis,cis-muconic acid production by recombinant Escherichia coli (2021), Front. Bioeng. Biotechnol., 9, 703399 .
[Rodriguez-Salazar 2020] Rodriguez-Salazar, J.; Almeida-Juarez, A.G.; Ornelas-Ocampo, K.; Millan-Lopez, S.; Raga-Carbajal, E.; Rodriguez-Mejia, J.L.; Muriel-Millan, L.F.; Godoy-Lozano, E.E.; Rivera-Gomez, N.; Rudino-Pinera, E.; Pardo-Lopez, L. Characterization of a novel functional trimeric catechol 1,2-dioxygenase from a Pseudomonas stutzeri isolated from the gulf of Mexico (2020), Front. Microbiol., 11, 1100 .
[Ngoc Thi 2020] Ngoc Thi, T.V.; Hoang Sinh, D.D.; Ha Thanh, L.T.; Huy, N.D.; Tue, N.H.; Shintani, M.; Kimbara, K.; Loc, N.H. Cloning, expression and characterization of catechol 1,2-dioxygenase from Burkholderia cepacia (2020), J. Gen. Appl. Microbiol., 66, 188-194 .
[Han 2020] Han, L.; Chen, S.; Zhou, J. Expression and cloning of catA encoding a catechol 1,2-dioxygenase from the 2,4-D-degrading strain Cupriavidus campinensis BJ71 (2020), Prep. Biochem. Biotechnol., 50, 486-493 .